Gene network generated by Ingenuity Pathway Analysis of 5 genes identified to be predicted targets of miRNAs associated with in vitro cisplatin resistance (fold change > 2, P < 0.05) in the current study
MicroRNA-mRNA functional pairs for cisplatin resistance in ovarian cancer cells. Mei Liu, et al. Chin J Cancer. 2014 Jun;33(6):285-294. PMC4059866, F4

The other 3 miRNAs have no direct association with the 34 genes. Orange lines means the miRNA or gene can regulate the other gene expression directly. Fx, function.

Possible Homo sapiens genes, matched automatically to the figure's text: TP73, GTF2H1, SUMO1, SMC1A, ANKRD17
Possible Mus musculus genes, matched automatically to the figure's text: Pd, Gtf2h1, pr, Sumo1, Tag, Smc1a, Ankrd17
